1 reaction in ModelSEED biochemistry, ordered through shared intermediates.

1. autoinducer synthase (rxn17470): S-Adenosyl-L-methionine + Acyl-[acyl-carrier protein] <=> 5-Methylthioadenosine + ACP + Acyl-homoserine-lactones. EC 2.3.1.184

The MetaCyc pathway above is autoinducer AI-1 biosynthesis.
Classes: Autoinducer Biosynthesis; Secondary Metabolite Biosynthesis